Organism: Vibrio cholerae serotype O1 (strain ATCC 39541 / Classical Ogawa 395 / O395)

Sub-pathway: NAD(+) from deamido-NAD(+) (ammonia route)
Step 1 of 1: NH(3)-dependent NAD(+) synthetase, gene nadE (VC0395_1021), UniProt A5EYT7, EC 6.3.1.5
  deamido-NAD(+) + NH4(+) + ATP = AMP + diphosphate + NAD(+) + H(+) [RHEA:21188]
  Evidence for the pathway: by sequence model

Sub-pathway: nicotinate D-ribonucleotide from nicotinate
Step 1 of 1: Nicotinate phosphoribosyltransferase, gene pncB (VC0395_0041), UniProt A5F1F1, EC 6.3.4.21
  5-phospho-alpha-D-ribose 1-diphosphate + nicotinate + ATP + H2O = nicotinate beta-D-ribonucleotide + ADP + phosphate + diphosphate [RHEA:36163]
  Function: Catalyzes the synthesis of beta-nicotinate D-ribonucleotide from nicotinate and 5-phospho-D-ribose 1-phosphate at the expense of ATP.
  Evidence for the pathway: by sequence model

Sub-pathway: quinolinate from iminoaspartate
Step 1 of 1: Quinolinate synthase, gene nadA (VC0395_A1426), UniProt A5F769, EC 2.5.1.72
  iminosuccinate + dihydroxyacetone phosphate => quinolinate + phosphate + 2 H2O + H(+) [RHEA:25888]
  Cofactors: [4Fe-4S] cluster
  Location: Cytoplasm
  Evidence for the pathway: by sequence model

Pathway: NAD(+) biosynthesis (cofactor biosynthesis) in Vibrio cholerae serotype O1 (strain ATCC 39541 / Classical Ogawa 395 / O395).
